EC 3.4.24.55: pitrilysin

Other names: protease III; protease Pi
Class: Hydrolases (EC 3.-.-.-) > Acting on peptide bonds (peptidases) (EC 3.4.-.-) > Metalloendopeptidases (EC 3.4.24.-)
Reaction catalysed:
- Preferential cleavage of 16-Tyr-|-Leu-17 and 25-Phe-|-Tyr-26 bonds of oxidized insulin B chain. Also acts on other substrates of Mw less than 7 kDa such as insulin and glucagon
Comments:
- From the periplasmic space of Escherichia coli.
- Inhibited by EDTA and 1,10-phenanthroline; not thiol dependent.
- Belongs to peptidase family M16.
- Formerly EC 3.4.99.44.
Cofactors recorded on its proteins: Zn(2+) (6)

Swiss-Prot proteins (6 in 6 organisms):
- Escherichia coli (strain K12): ptrA (P05458)
- Escherichia coli O157:H7: ptrA (Q8X6M8)
- Escherichia coli O6:H1 (strain CFT073 / ATCC 700928 / UPEC): ptrA (Q8CVS2)
- Salmonella typhi: ptrA (Q8Z418)
- Salmonella typhimurium (strain LT2 / SGSC1412 / ATCC 700720): ptrA (Q8ZMB5)
- Shigella flexneri: ptrA (Q83QC3)
